MNXR182657: Digalactosyldiacylglycerol synthase

Reaction: UDP + 1-16:0-2-18:2-digalactosyldiacylglycerol = UDP-alpha-D-galactose + 1-(9Z,12Z-octadecadienoyl)-2-(7Z,10Z,13Z-hexadecatrienoyl)-3-beta-D-galactosyl-sn-glycerol
Not balanced or not checked.
Compounds:
- UDP (MNXM1102128; chebi:58223), C9H11N2O12P2, charge -3, SMILES O=C1C=CN([C@@H]2O[C@H](COP(=O)([O-])OP(=O)([O-])[O-])[C@@H](O)[C@H]2O)C(=O)N1
- 1-16:0-2-18:2-digalactosyldiacylglycerol (MNXM13868; metacycM:CPD-8163), C49H88O15, charge 0, SMILES CCCCC/C=C\C/C=C\CCCCCCCC(=O)O[C@H](COC(=O)CCCCCCCCCCCCCCC)CO[C@@H]1O[C@H](CO[C@@H]2O[C@H](CO)[C@H](O)[C@H](O)[C@H]2O)[C@H](O)[C@H](O)[C@H]1O
- UDP-alpha-D-galactose (MNXM1104754; chebi:66914), C15H22N2O17P2, charge -2, SMILES O=C1C=CN([C@@H]2O[C@H](COP(=O)([O-])OP(=O)([O-])O[C@H]3O[C@H](CO)[C@H](O)[C@H](O)[C@H]3O)[C@@H](O)[C@H]2O)C(=O)N1
- 1-(9Z,12Z-octadecadienoyl)-2-(7Z,10Z,13Z-hexadecatrienoyl)-3-beta-D-galactosyl-sn-glycerol (MNXM7976; slm:000500534), C43H72O10, charge 0, SMILES CC/C=C\C/C=C\C/C=C\CCCCCC(=O)O[C@H](COC(=O)CCCCCCC/C=C\C/C=C\CCCCC)CO[C@@H]1O[C@H](CO)[C@H](O)[C@H](O)[C@H]1O
EC numbers: 2.4.1.241 (digalactosyldiacylglycerol synthase)

The same reaction in each source database:
- ModelSEED rxn38967 (Digalactosyldiacylglycerol synthase; RXN-1225.c.chlamyexp.CPD-8080_CPD-8163): UDP-galactose + 6 H+ + 1-(9Z,12Z-octadecadienoyl)-2-(7Z,10Z,13Z-hexadecatrienoyl)-3-O-beta-D-galactosyl-sn-glycerol = UDP + 1-16:0-2-18:2-digalactosyldiacylglycerol
